Sphingomyelin (iso-d17:1(4E))

SwissLipids class SLM:000000007.
Abbreviation: SM(iso-d17:1(4E))
Synonyms: N-acyl-15-methylhexadecasphing-4-enine-1-phosphocholine
Parent class: Sphingomyelin
Formula: C23H46N2O6PR
SMILES: CC(C)CCCCCCCCC\C=C\[C@@H](O)[C@H](COP([O-])(=O)OCC[N+](C)(C)C)NC([*])=O
ChEBI: CHEBI:70775
Lipid structures in the class: 92
PMIDs: 14685263, 21926990, 9603947

H2O + Sphingomyelin (iso-d17:1(4E)) => H+ + choline phosphate + Ceramide (iso-d17:1(4E)) (RHEA:34740), catalysed by asm-1 (Caenorhabditis elegans), asm-2 (Caenorhabditis elegans)
1,2-diacyl-sn-glycero-3-phosphocholine + Ceramide (iso-d17:1(4E)) => 1,2-diacyl-sn-glycerol + Sphingomyelin (iso-d17:1(4E)) (RHEA:34608), catalysed by sms-2 (Caenorhabditis elegans), sms-1 (Caenorhabditis elegans)
Proteins acting on it or on its members in Caenorhabditis elegans: asm-1 (Sphingomyelin phosphodiesterase 1), asm-2 (Sphingomyelin phosphodiesterase 2), sms-2 (Phosphatidylcholine:ceramide cholinephosphotransferase 2), sms-1 (Phosphatidylcholine:ceramide cholinephosphotransferase 1)